putR regulon
Bacillus subtilis 168, SubtiWiki

transcriptional activator (PucR family)

Regulator gene: transcriptional activator of proline degradation operon
Function: regulation of proline utilization
Locus: BSU_03230
References: PMID 21840319

Activated targets (3):
Operon putB-putC-putP
  - putB (BSU_03200), proline dehydrogenase (L-proline, FAD)
  - putC (BSU_03210), 1-pyrroline-5-carboxylate dehydrogenase
  - putP (BSU_03220), high affinity proline permease
